Isoquinoline alkaloid biosynthesis in Pseudomonas putida
Subsystem of Nogales2020 - Genome-scale metabolic network of Pseudomonas putida (iJN1462) (BioModels BIOMD0000001093), a genome-scale metabolic model of Pseudomonas putida. It holds 1 reaction and 2 genes.
The model assigns no subsystems; reactions are grouped by the KEGG pathway of their KEGG reaction, so a group may be only a fragment of its pathway.

1. Tyrosine transaminase, EC 2.6.1.57, 2.6.1.5, 2.6.1.9, 2.6.1.1
   2-Oxoglutarate + L-Tyrosine <-> 3-(4-Hydroxyphenyl)pyruvate + L-Glutamate  (cytosol)
   Genes: tyrB or amaC

Genes: tyrB, amaC